LIN7A: pathway-derived functional interactions
Reactome functional interaction network. Organism: Homo sapiens.

- LIN7A acts on [activation] CPLX1, PPFIA1, PPFIA2, PPFIA3, PPFIA4, RAB3A, RIMS1, SLC18A2, SNAP25, STX1A, STXBP1, SYT1, TSPOAP1, UNC13B, VAMP2.
- LIN7A is functionally linked, without direction, to [same complex, shared input] APBA1, CASK, DLG1, GRIN1, GRIN2B, KIF17, NRXN1, NRXN2, NRXN3.
- LIN7A is functionally linked, without direction, to [same complex] TAX1BP3, USH1C.